Physiome JSim model: Comp1Flow_0

MODEL NUMBER: 0241 MODEL NAME: Comp1Flow SHORT DESCRIPTION: Models single compartment with inflowing and outflowing concentration of a single substance. DIAGRAM
+-----------------------------+ Flow*Cin ---> C ---> Flow*Cout | Volume | Cout = C | instantaneously well mixed | +-----------------------------+
DETAILED DESCRIPTION:
In a single compartment with flow, there is a source term, (Flow/Volume)*Cin, which adds material to the compartment, and a sink term, -(Flow/Volume)*C, the washout term, which removes material from the compartment. These two terms are usually combined as a single term in the mass balance ordinary differential equation after dividing left and right hand sides by the volume: dC/dt = (Flow/Volume)*(Cin-C). The compartment is instantaneously well mixed.
Various methods for checking the calculations in a model are illustrated: (1) two methods of calculating the amount of material in a compartment with flow, (2) comparison of the running integrals of inflow and outflow concentrations, and (3) calculation of the system transit time of a compartment model with flow by two different methods.
SHORTCOMINGS/GENERAL COMMENTS: - None.
KEY WORDS: compartment, compartmental, flow, first order process, Tutorial
REFERENCES: None.
REVISION HISTORY:
JSim SOFTWARE COPYRIGHT AND REQUEST FOR ACKNOWLEDGMENT OF USE:
JSim software was developed with support from NIH grants HL088516, and HL073598. Please cite these grants in any publication for which this software is used and send one reprint of published abstracts or articles to the address given below. Academic use is unrestricted. Software may be copied so long as this copyright notice is included.
Contact Information:
The National Simulation Resource, Director J. B. Bassingthwaighte, Department of Bioengineering, University of Washington, Seattle, WA 98195-5061


Rules and equations
- d(S2_out)/dt = Cout * time
- d(Area_in)/dt = Cin
- d(Area_out)/dt = Cout
- Tbar_in = {S2_in / Area_in if Area_in > 0; otherwise 0}
- Tbar_out = {S2_out / Area_out if Area_out > 0; otherwise 0}
- Tbar_sys = Tbar_out - Tbar_in
- d(C)/dt = Flow / Volume * (Cin - Cout)
- Cout = C
- Canalytic = Cin + (C0 - Cin) * exp(Flow * time / Volume * (-1))
- Q = Volume * C * 1000
- d(Qint)/dt = Flow * (Cin - Cout) * 1000
- d(S2_in)/dt = Cin * time

Parameters
Area_in = 0 mM*sec; Qint nmol; Flow = 0.01 ml/sec; Cin mM; C mM; S2_in = 0 mM*sec^2; Volume = 0.06 ml; Area_out = 0 mM*sec; C0 = 0 mM; S2_out = 0 mM*sec^2

Initial assignments
- C = C0
- Qint = Volume * C0 * 1000